thiocyanate hydrolase subunit beta
KEGG ortholog K20761
Symbol: scnB
EC: 3.5.5.8

Functional classification
KEGG Orthology (KO) > Not Included in Pathway or Brite > Unclassified: metabolism > Enzymes with EC numbers
Enzymes > 3. Hydrolases > 3.5  Acting on carbon-nitrogen bonds, other than peptide bonds > 3.5.5  In nitriles > 3.5.5.8  thiocyanate hydrolase

Cross-references
GO: 0018760

References
Katayama Y et al. Cloning of genes coding for the three subunits of thiocyanate hydrolase of Thiobacillus thioparus THI 115 and their evolutionary relationships to nitrile hydratase. J Bacteriol 180:2583-9 (1998) PMID:9573140
